MNXR158816: HMR 3951

Reaction: Na(+) (MNXM27) [side 1] + sulfite (MNXM726339) [side 1] = Na(+) (MNXM27) [side 2] + sulfite (MNXM726339) [side 2]
Mass and charge balanced. Transport between compartments.
Compounds:
- Na(+) (MNXM27; chebi:29101), Na, charge 1, SMILES [Na+]
- sulfite (MNXM726339; chebi:17359), O3S, charge -2, SMILES O=S([O-])[O-]

The same reaction in each source database:
- BiGG HMR_3951 (HMR 3951): Sodium [extracellular] + Sulfite [extracellular] = Sodium [cytosol] + Sulfite [cytosol]
- VMH HMR_3951: Sodium [cytosol] + Sulfite [cytosol] => Sodium [extracellular] + Sulfite [extracellular]
